# peptide glycine-leucine-amide
KEGG ortholog K29271
Symbol: PGLa, PYLa
